Curated chemical-gene interactions, Comparative Toxicogenomics Database
Organism: Rattus norvegicus

Effects on cell and tissue processes:
- the compound results in increased positive regulation of humoral immune response mediated by circulating immunoglobulin, in Blood (PMID 34058573)

Compound: BNT162 Vaccine (MeSH D000090982)
